Rnf7: innate immunity interactions
Curated in InnateDB. Organism: Mus musculus.

Rnf7 physically interacts with Socs3 (physical interaction). coimmunoprecipitation, macrophage, ascites, PMID 15601820
Zfp322a interacts with Rnf7 (physical association; Rnf7 dna). chromatin immunoprecipitation array, embryonic stem cell line, PMID 24550733